Pathway: malonyl-CoA biosynthesis
Organism: Xylella fastidiosa (strain M23)

Class: Lipid metabolism

Sub-pathway: malonyl-CoA from acetyl-CoA
Step 1 of 1: Acetyl-coenzyme A carboxylase carboxyl transferase subunit alpha, gene accA (XfasM23_0152), UniProt B2I6R7, EC 2.1.3.15
  N(6)-carboxybiotinyl-L-lysyl-[protein] + acetyl-CoA = N(6)-biotinyl-L-lysyl-[protein] + malonyl-CoA [RHEA:54728]
  Location: Cytoplasm
  Function: Component of the acetyl coenzyme A carboxylase (ACC) complex. First, biotin carboxylase catalyzes the carboxylation of biotin on its carrier protein (BCCP) and then the CO(2) group is transferred by the carboxyltransferase to acetyl-CoA to form malonyl-CoA.
  Evidence for the pathway: by sequence model
